Organisms with evidence: Arabidopsis thaliana
Source: PlantCyc 17.0

Reactions in order:
1. a jasmonate + L-phenylalanine + ATP => a jasmonoyl-L-phenylalanine + AMP + pyrophosphate (EC 6.3.2.52)
   no enzyme is linked to this step in the database
2. a jasmonate + L-leucine + ATP => a jasmonoyl-L-leucine + AMP + pyrophosphate (EC 6.3.2.52)
   enzyme: jasmonoyl-leucine synthetase [Nicotiana attenuata], encoded by JAR6; evidence: PMID 17273867. Note: JAR6 is a jasmonyl-amino acid synthetase that is up-regulated, at the transcriptional level, in response to wounding, or wounding and treatment with the oral secretions of the herbivorous tobacco hornworm. Plants with reduced levels of JAR6 transcripts produce lower amounts of JA-isoleucine, JA-leucine, and JA-valine, suggesting that this enzyme is involved in the production of those compounds in vivo.
   enzyme: jasmonoyl-leucine synthetase [Nicotiana attenuata], encoded by JAR4; evidence: PMID 17273867, 17085687. Note: JAR4 is a jasmonyl-amino acid synthetase that is up-regulated, at the transcriptional level, in response to wounding, or wounding and treatment with the oral secretions of the herbivorous tobacco hornworm. Plants with reduced levels of JAR4 transcripts produce lower amounts of JA-isoleucine [PMID 17273867, 17085687], JA-leucine, and JA-valine, suggesting that this enzyme is involved in the production of those compounds in vivo.
3. a jasmonate + L-valine + ATP => a jasmonoyl-L-valine + AMP + pyrophosphate (EC 6.3.2.52)
   enzyme: jasmonoyl-valine synthetase [Nicotiana attenuata], encoded by JAR6; evidence: PMID 17273867. Note: JAR6 is a jasmonyl-amino acid synthetase that is up-regulated, at the transcriptional level, in response to wounding, or wounding and treatment with the oral secretions of the herbivorous tobacco hornworm. Plants with reduced levels of JAR6 transcripts produce lower amounts of JA-isoleucine, JA-leucine, and JA-valine, suggesting that this enzyme is involved in the production of those compounds in vivo.
   enzyme: jasmonoyl-valine synthetase [Nicotiana attenuata], encoded by JAR4; evidence: PMID 17273867, 17085687. Note: JAR4 is a jasmonyl-amino acid synthetase that is up-regulated, at the transcriptional level, in response to wounding, or wounding and treatment with the oral secretions of the herbivorous tobacco hornworm. Plants with reduced levels of JAR4 transcripts produce lower amounts of JA-isoleucine [PMID 17273867, 17085687], JA-leucine, and JA-valine, suggesting that this enzyme is involved in the production of those compounds in vivo.
   follows step 1
4. a jasmonate + L-isoleucine + ATP => a jasmonoyl-L-isoleucine + AMP + pyrophosphate (EC 6.3.2.52)
   enzyme: jasmonyl-isoleucine synthetase [Arabidopsis thaliana], encoded by AT2G46370; evidence: PMID 12084835, 17637677, 15258265, 17291501, 19349968, 18247047. Note: JAR1 is a jasmonate:amino acid transferase that plays an important role in jasmonic acid metabolism and jasmonic acid signaling in Arabidopsis thaliana [PMID 15258265, 17291501, 18247047]. It is structurally related to the acyl adenylate-forming firefly luciferase superfamily of enzymes and it has adenylation activity in vitro. In vivo, JAR1 appears to be primarily involved in the production of a jasmonoyl-L-isoleucine (JA-Ile). This compound has been shown to be an active form of jasmonic acid that promotes the interaction between COI1 (an F-box) protein and the JAZ1 repressor protein in Arabidopsis thaliana. In this manner, JA-Ile is believed to help destabilize the JAZ1 repressor and thereby promote JA-responsive transcription. In vitro, JAR1 can catalyze the addition of many different amino acids to jasmonate [PMID 15258265, 17291501, 18247047]. A few of these JA-amino acid conjugates have been identified in Arabidopsis thaliana, including JA-Val, JA-Leu, JA-Phe, and JA-ACC, but their levels do not change in a jar1 mutant suggesting that other enzymes must catalyze the formation of these products in vivo. In vitro analyses of JAR1 show that its Km for isoleucine (0.03 mM), is more than 60-fold lower than its Km for leucine (1.93 mM), phenylalanine (1.84 mM), and valine (2.49 mM) and provide an explanation for the in vivo production of JA-Ile by this enzyme. In addition, although JAR1 can act on (+)-jasmonate and OPC-4 (3-oxo-2-(2Z-pentenyl)-cyclopentane-1-butyric acid) in vitro, it shows the highest rate of activity with (-)-jasmonate. 12-OH-jasmonyl-isoleucine, another JA conjugate identified in Arabidopsis thaliana, can also be formed in vitro by JAR1 but the physiological significance of this reaction is unknown. There is increasing evidence that different stereoisomers of JA-Ile have very different biological activities. For example, initial studies suggested that (-)-JA-Ile was a biologically active phytohormone [PMID 17291501]. However, later work shows that (+)-7-epi-jasmonoyl-L-isoleucine is the biologically active form of the compound. This compound exists at low levels in most commercial preparations of (-)-jasmonoyl-L-isoleucine and may explain the observed biologically activity originally associated with the (-)-JA-Ile stereoisomer. A pure preparation of (-)-JA-Ile does does not promote JAZ/COI1 binding in vitro. Interestingly, the biologically active form, (+)-7-epi-jasmonoyl-L-isoleucine, more closely resembles the potent bacterial phytotoxin coronatine than (-)-jasmonoyl-L-isoleucine does [PMID 19349968, 19377448]. More work will be needed to determine whether JAR1 acts on (+)-7-epi-jasmonate to generate (+)-7-epi-jasmonoyl-L-isoleucine or whether this arises from the spontaneous epimerization of (-)-jasmonoyl-L-isoleucine after it has been synthesized by JAR1. Several jar1 mutants have been identified and studied [PMID 12084835, 18247047, 15258265]. These mutants demonstrate that JAR1 activity is required for wounding responses, protection against ozone damage, resistance to fungi and pathogens, and other jasmonate-related responses (see references in ). Outside of the realm of jasmonate metabolism, JAR1 can also promote the formation of pA4 (adenosine tetraphosphate) from tripolyphosphate (triphosphate) and ATP in vitro. It therefore remains possible that JAR1 could affect the pools of uncommon nucleoside polyphosphates present in Arabidopsis plants, but, no in vivo confirmation of this activity has been reported to date.
   enzyme: jasmonoyl-isoleucine synthetase [Nicotiana attenuata], encoded by JAR6; evidence: PMID 17273867. Note: JAR6 is a jasmonyl-amino acid synthetase that is up-regulated, at the transcriptional level, in response to wounding, or wounding and treatment with the oral secretions of the herbivorous tobacco hornworm. Plants with reduced levels of JAR6 transcripts produce lower amounts of JA-isoleucine, JA-leucine, and JA-valine, suggesting that this enzyme is involved in the production of those compounds in vivo.
   enzyme: jasmonoyl-isoleucine synthetase [Nicotiana attenuata], encoded by JAR4; evidence: PMID 17273867, 17085687. Note: JAR4 is a jasmonyl-amino acid synthetase that is up-regulated, at the transcriptional level, in response to wounding, or wounding and treatment with the oral secretions of the herbivorous tobacco hornworm. Plants with reduced levels of JAR4 transcripts produce lower amounts of JA-isoleucine [PMID 17273867, 17085687], JA-leucine, and JA-valine, suggesting that this enzyme is involved in the production of those compounds in vivo.
   follows step 1, 2
5. a jasmonate + 1-aminocyclopropane-1-carboxylate + ATP => a jasmonoyl-1-aminocyclopropane-1 carboxylate + AMP + pyrophosphate (EC 6.3.2.52)
   no enzyme is linked to this step in the database
   follows step 1, 2, 3

Genes (3): JAR6, JAR4, AT2G46370

Pathway name: jasmonoyl-amino acid conjugates biosynthesis I

Identifier: PWY-6220
Pathway class: Jasmonate Biosynthesis
Part of: superpathway of jasmonoyl-amino acid conjugates biosynthesis
Linked pathways: a jasmonate -> jasmonic acid biosynthesis; (-)-jasmonate -> jasmonic acid biosynthesis
Expected taxonomic range: Viridiplantae
References: PMID 15258265, 17513307, 18812165, 9315685, 18458331, 17637677, 19349968, 9733548, 9141491

Summary:
Jasmonates are an important class of compounds, related to (-)-jasmonate, found throughout the plant kingdom as well as in fungi [PMID 17513307]). These compounds may participate in a number of biological processes including resistance to herbivores and some pathogens, protection against ozone, senescence, and reproductive development (reviewed in [PMID 19025383, 17513307]). Many different jasmonate precursors and jasmonate derivatives have biological activity, including jasmonyl (JA)-amino acid conjugates. Different species may have a different array of JA-amino acid conjugates, and the biological activity of each compound may differ between species. For example, jasmonyl-isoleucine (JA-Ile) has been shown to have biological activity in a number of different plants, including Arabidopsis thaliana [PMID 15258265, 18247047], Nicotiana attenuata[PMID 17273867, 17085687], Achyranthes bidentata [PMID 18812165], barley [PMID 9315685], tomato [PMID 18458331], rice [PMID 9013895] and others. In Arabidopsis thaliana, JA-Ile promotes the interaction between COI1 (an F-box) protein and the JAZ1 repressor protein. In this manner, JA-Ile is believed to help destabilize the JAZ1 repressor and thereby promote JA-responsive transcription [PMID 17637677]. COI1 and JAZ homologs have been found in other plants, such as tomato, where they also bind in a JA-Ile-dependent manner, [PMID 18458331], indicating that JA-Ile might have a similar function in other plant species. However, in Polygonum longisetum, a weed commonly found in Japan, a treatment of 100 uM JA-Ile fails to stimulate the normal JA-responsive emissions of volatile sesquiterpenes. Other differences in biological activity have been observed across species for many other conjugates including JA-ACC, JA-leucine, and JA-valine. Additional studies suggest that the specific isomeric forms of the same jasmonate can have very different biological effects. For example, initial studies suggested that (-)-JA-Ile was a biologically active phytohormone [PMID 17291501]. However, later work shows that (+)-7-iso-jasmonoyl-L-isoleucine is the biologically active form of the compound [PMID 19349968]. This compound exists at low levels in most commercial preparations of (-)-jasmonoyl-L-isoleucine and may explain the observed biologically activity originally associated with the (-)-JA-Ile diastereomer. A pure preparation of (-)-JA-Ile does does not promote JAZ/COI1 binding in vitro [PMID 19349968]. Interestingly, the biologically active form, (+)-7-iso-jasmonoyl-L-isoleucine, more closely resembles the potent bacterial phytotoxin coronatine than (-)-jasmonoyl-L-isoleucine does [PMID 19349968, 19377448]. In Arabidopsis, no biological function has been identified yet for JA-Leu, JA-Val, JA-Phe, JA-ACC even though there is evidence that all of these compounds exist in this plant [PMID 15258265]. It is unclear whether these are storage forms of JA or catabolic intermediates. Another important phytohormone, indole-3-acetic acid (IAA), can be conjugated with several amino acids, as shown in the indole-3-acetyl-amide conjugate biosynthesis pathway. Some of these compounds, such as IAA-aspartate are targeted for further breakdown ([PMID 9733548], (see indole-3-acetate degradation IV), while others, such as, IAA-alanine may serve as storage forms. A family of amido hydrolases can release free, active IAA from some of these "storage" IAA conjugates [PMID 7792259, 10072397]. But, to date, no JA-amido hydrolases (that could release free JA from the amino acid conjugates) have been identified in plants. However, this enzymatic activity has been detected in the fungus, Botryodiplodia theobromae [PMID 9141491]. Further work will be required to determine the metabolic and functional fate of the "inactive" JA-amino acid conjugates identified in Arabidopsis. In vitro, JAR1 can catalyze the addition of many different amino acids to jasmonate [PMID 15258265, 17291501, 18247047], but in a jar1 mutant background, only the levels of IAA-Ile are reduced suggesting that other enzymes must be responsible for the production of other JA-amino acid conjugates in Arabidopsis thaliana [PMID 15258265].
